Caption: Schematic representation of the respiratory chains used by S. epidermidis during aerobic respiration (A) and anaerobic nitrate respiration (B). Quinone oxidoreductases include NADH dehydrogenase (Ndh), glycerol-3-phosphate dehydrogenase (G3Pdh), lactate:quinone oxidoreductases (Lqo), malate:quinone oxidoreductase (Mqo), and succinate dehydrogenase (Sdh). These enzymes transfer electrons to menaquinone. Menaquinone then donates electrons to terminal oxidases, namely cytochromes Cyt during aerobic respiration (A), or to nitrate during anaerobic respiration (B), initiating nitrate reduction pathways. Electron acceptors and intermediates in the anaerobic nitrate branch include nitrate (NO3⁻), nitrite (NO2⁻), nitric oxide (NO), nitrous oxide (N2O), and dinitrogen (N2), with specific reductases acting at each step, including nitrate reductase (NarGHJI), nitrite reductase (NirBD), quinol-dependent nitric oxide reductase (qNor), and nitrous oxide reductase (Nos). Metabolic intermediates such as dihydroxyacetone phosphate (DHAP), fumarate (Fum), glycerol 3-phosphate (G3P), lactate (Lact), malate (Mal), oxaloacetate (OAA), pyruvate (Pyr), and succinate (Suc) are also shown. Transcriptional regulators that affect the expression of genes encoding proteins of the respiratory chain are shown in dark red boxes. Green arrows mean activation of gene expression; red hooked arrows mean repression. Superscript letters refer to source studies: lZhu et al. 2017); mWu et al. 2015); jHandke et al. 2008. Due to incomplete characterization of the individual aerobic respiratory chain oxidoreductases, and for the sake of clarity, this figure presents only the general names of the identified oxidoreductases, without indicating their exact number or specific designations
Paper: Metabolic and regulatory adaptations of Staphylococcus epidermidis to host stresses. Sandra M Carvalho, et al. FEMS Microbiol Rev. 2026;50(NA). PMC13007877, F2
Pathway figure: Respiratory chains used by S
